Relations of Homo sapiens CRYGN in Comparative Toxicogenomics Database, through Pathway Commons
Gene-to-gene relations here were derived automatically, often by joining two papers through a shared chemical. They need not mean that one gene acts on the other.

CRYGN has its state changed by ABCC1 [PMID 12018890, 23052202, 26598702]; AQP9 [PMID 15336539, 16968895, 19100828, 23563754, 25953102, 26598702]; CSF3 [PMID 22940758, 26598702]; SLC2A1 [PMID 17064664, 26598702].
CRYGN is affected by Arsenic Trioxide [PMID 26598702]; Resveratrol [PMID 23557933]; benzo[a]pyrene [PMID 27901495]; valproic acid [PMID 29154799].